Pathway figure: Dimethyl itaconate inhibits LPS-induced microglia inflammation and inflammasome-mediated pyroptosis via inducing autophagy and regulating the Nrf-2/HO-1 signaling pathway
Paper: Dimethyl itaconate inhibits LPS-induced microglia inflammation and inflammasome-mediated pyroptosis via inducing autophagy and regulating the Nrf-2/HO-1 signaling pathway. Su Yang, et al. Mol Med Rep. 2021 Sep;24(3):672. PMC8335742, F9
Candidate Homo sapiens genes, from OCR of the figure and alias matching: KEAP1, NLRP3, IL18, GSDMD
Candidate Mus musculus genes, from OCR of the figure and alias matching: di, Keap1, Nlrp3, Il18, Gsdmd

Caption: Anti-inflammatory and anti-pyroptotic function of DI in microglia. LPS and ATP induced inflammation and NLRP3 inflammasome-dependent pyroptosis, which also triggered ROS production, NF-κB phosphorylation and inflammatory mediator expression. DI inhibited SDH activity and induced Nrf2 expression, which subsequently induced HO-1 to inhibit pro-inflammatory mediator induction. DI inhibited NLRP3 inflammasome and triggered autophagy to inhibit NLRP3 inflammasome assembly, eventually blocking GSDMD pore formation and IL-1β secretion. DI, dimethyl itaconate; GSDMD, gasdermin D; HO-1, heme oxygenase-1; IRG1, immune responsive gene 1; KEAP1, Kelch-like ECH-associated protein 1; LDH, lactate dehydrogenase; LPS, lipopolysaccharide; NLRP3, NLR family pyrin domain-containing 3; ROS, reactive oxygen species; SDH, succinate dehydrogenase.
